The main products of the L-Tryp metabolic pathway
Recent Trends in the Quantification of Biogenic Amines in Biofluids as Biomarkers of Various Disorders: A Review. Alina Plenis, et al. J Clin Med. 2019 May;8(5):640. PMC6572256, Figure 1
